Reaction: H+ + 5-Hydroxy-2-oxo-4-ureido-2,5-dihydro-1H-imidazole-5-carboxylate <-> CO2 + (S)(+)-Allantoin (SABIO-RK)